Peptidoglycan biosynthesis in Staphylococcus aureus

Class: Cell wall biogenesis

Member: Phospho-N-acetylmuramoyl-pentapeptide-transferase, gene mraY, UniProt P0C1R8, EC 2.7.8.13
  UDP-N-acetyl-alpha-D-muramoyl-L-alanyl-gamma-D-glutamyl-L-lysyl-D-alanyl-D-alanine + di-trans,octa-cis-undecaprenyl phosphate = Mur2Ac(oyl-L-Ala-gamma-D-Glu-L-Lys-D-Ala-D-Ala)-di-trans,octa-cis-undecaprenyl diphosphate + UMP [RHEA:21920]
  Cofactors: Mg(2+)
  Location: Cell membrane; Multi-pass membrane protein
  Function: Catalyzes the initial step of the lipid cycle reactions in the biosynthesis of the cell wall peptidoglycan: transfers peptidoglycan precursor phospho-MurNAc-pentapeptide from UDP-MurNAc-pentapeptide onto the lipid carrier undecaprenyl phosphate, yielding undecaprenyl-pyrophosphoryl-MurNAc-pentapeptide, known as lipid I.
  Evidence for the pathway: by sequence model
Member: UDP-N-acetylenolpyruvoylglucosamine reductase, gene murB, UniProt P61431, EC 1.3.1.98
  UDP-N-acetyl-alpha-D-muramate + NADP(+) = UDP-N-acetyl-3-O-(1-carboxyvinyl)-alpha-D-glucosamine + NADPH + H(+) [RHEA:12248]
  Cofactors: FAD
  Location: Cytoplasm
  Evidence for the pathway: by sequence model
Member: UDP-N-acetylmuramate--L-alanine ligase, gene murC, UniProt O31211, EC 6.3.2.8
  UDP-N-acetyl-alpha-D-muramate + L-alanine + ATP = UDP-N-acetyl-alpha-D-muramoyl-L-alanine + ADP + phosphate + H(+) [RHEA:23372]
  Location: Cytoplasm
  Function: Cell wall formation.
  Evidence for the pathway: by sequence model
Member: UDP-N-acetylmuramoylalanine--D-glutamate ligase, gene murD, UniProt P0A091, EC 6.3.2.9
  UDP-N-acetyl-alpha-D-muramoyl-L-alanine + D-glutamate + ATP = UDP-N-acetyl-alpha-D-muramoyl-L-alanyl-D-glutamate + ADP + phosphate + H(+) [RHEA:16429]
  Location: Cytoplasm
  Function: Cell wall formation. Catalyzes the addition of glutamate to the nucleotide precursor UDP-N-acetylmuramoyl-L-alanine (UMA).
Member: Peptidoglycan editing factor PgeF, gene pgeF, UniProt Q9ZHA4, EC 3.5.-.-
  Cofactors: Cu(2+), Zn(2+)
  Location: Cytoplasm
  Function: Proofreading amidase that contributes to the maintenance of cell wall composition and integrity (By similarity). It prevents the mis-incorporation of both L-serine and glycine containing precursors into the peptidoglycan (PG) sacculi (By similarity). Acts by hydrolyzing UDP-N-acetylmuramoyl-L-serine (UDP-MurNAc-L-Ser) to release L-serine and UDP-N-acetylmuramoyl-glycine (UDP-MurNAc-Gly) to release glycine, thereby preventing the mis-incorporation of these amino acids into the PG and ensuring that only the correct PG precursor, UDP-MurNAc-L-Ala, is incorporated (By similarity).
  Evidence for the pathway: by similarity
